ERBB4-ERBB4 signaling pathway 1 (Mouse)
Organism: Mus musculus
Type: Gene Ontology causal activity model
Sourced from: gomodel:R-HSA-1236394
Gene products: Erbb4, Nrg2

Activities in causal order:
1. receptor ligand activity, enabled by Nrg2 [direct assay: PMID 9168115]
   occurs in: extracellular region [PMID 9168115]
   part of: ERBB4-ERBB4 signaling pathway [PMID 9168115]
   directly positively regulates (+) step 2 (Erbb4 neuregulin receptor activity) [direct assay: PMID 9168115]

2. neuregulin receptor activity, enabled by Erbb4 [direct assay: PMID 9168115]
   occurs in: plasma membrane [PMID 9168115]
   part of: ERBB4-ERBB4 signaling pathway [PMID 9168115]